A compound

Properties
* Formula: C43H73N2O14R

Classification
* Lipids > PK  Polyketides > PK04 Macrolides and lactone polyketides

The compound described above: Spiramycin
KEGG compound C01754

Comment
* Generic compound
* Spiramycin I (R = H)
* Spiramycin II (R = COCH3)
* Spiramycin III (R = COCH2CH3)
* Same as: D05908

Cross-references
* CAS: 8025-81-8
* PubChem: 4887
* J-GLOBAL: J203.517K
